2-phenylacetaldehyde + NADPH + H(+) = 2-phenylethanol + NADP(+)
Rhea reaction RHEA:63736

Left side:
- 2-phenylacetaldehyde [phenylacetaldehyde]: CHEBI:16424; formula C8H8O, charge 0; SMILES O=CCc1ccccc1
- NADPH [NADPH(4−)]: CHEBI:57783; formula C21H26N7O17P3, charge -4; SMILES NC(=O)C1=CN([C@@H]2O[C@H](COP(=O)([O-])OP(=O)([O-])OC[C@H]3O[C@@H](n4cnc5c(N)ncnc54)[C@H](OP(=O)([O-])[O-])[C@@H]3O)[C@@H](O)[C@H]2O)C=CC1
- H(+) [hydron]: CHEBI:15378; formula H, charge 1; SMILES [H+]
Right side:
- 2-phenylethanol: CHEBI:49000; formula C8H10O, charge 0; SMILES OCCc1ccccc1
- NADP(+) [NADP(3−)]: CHEBI:58349; formula C21H25N7O17P3, charge -3; SMILES NC(=O)c1ccc[n+]([C@@H]2O[C@H](COP(=O)([O-])OP(=O)([O-])OC[C@H]3O[C@@H](n4cnc5c(N)ncnc54)[C@H](OP(=O)([O-])[O-])[C@@H]3O)[C@@H](O)[C@H]2O)c1
Reaction SMILES (left to right): [H]C(=O)CC1=CC=CC=C1.NC(=O)C1=CN([C@@H]2O[C@H](COP(=O)([O-])OP(=O)([O-])OC[C@H]3O[C@@H](N4C=NC5=C4N=CN=C5N)[C@H](OP(=O)([O-])[O-])[C@@H]3O)[C@@H](O)[C@H]2O)C=CC1.[H+]>>OCCC1=CC=CC=C1.NC(=O)C1=CC=C[N+]([C@@H]2O[C@H](COP(=O)([O-])OP(=O)([O-])OC[C@H]3O[C@@H](N4C=NC5=C4N=CN=C5N)[C@H](OP(=O)([O-])[O-])[C@@H]3O)[C@@H](O)[C@H]2O)=C1
Status: approved, chemically balanced.
Gene Ontology function: GO:0102386 phenylacetaldehyde reductase activity
Specific form of: a primary alcohol + NADP(+) = an aldehyde + NADPH + H(+) (RHEA:15937)

Enzymes curated in Swiss-Prot (2 proteins, 2 organisms):
- Homo sapiens (Human): AKR1B10, Aldo-keto reductase family 1 member B10 (O60218; physiological direction left-to-right; experimental; PMID:36966166)
- Rosa hybrid cultivar: PAR, Phenylacetaldehyde reductase (A0A0B6VQ48; physiological direction left-to-right; experimental; PMID:20650544)

Literature: PMID:17928708, PMID:20650544
